Ift80 mouse PMID:32227389
GO-CAM causal activity model. Organism: Mus musculus.

Activities:
1. activity of Ift80 [mutant phenotype: PMID 32227389]
   occurs in: intervertebral disc [PMID 32227389]
   is causally upstream of or within spinal cord development [mutant phenotype: PMID 32227389]
2. activity of Ift80 [mutant phenotype: PMID 32227389]
   occurs in: nucleus pulposus [PMID 32227389]
   is causally upstream of or within cilium organization [mutant phenotype: PMID 32227389]
3. activity of Ift80 [mutant phenotype: PMID 32227389]
   occurs in: annulus fibrosus [PMID 32227389]
   is causally upstream of or within cilium organization [mutant phenotype: PMID 32227389]
4. activity of Ift80 [mutant phenotype: PMID 32227389]
   occurs in: intervertebral disc [PMID 32227389]
   is causally upstream of or within tissue development [mutant phenotype: PMID 32227389]
5. activity of Ift80 [mutant phenotype: PMID 32227389]
   occurs in: annulus fibrosus [PMID 32227389]
   is causally upstream of or within tissue development [mutant phenotype: PMID 32227389]
6. activity of Ift80 [mutant phenotype: PMID 32227389]
   occurs in: nucleus pulposus [PMID 32227389]
   is causally upstream of or within tissue development [mutant phenotype: PMID 32227389]
7. activity of Ift80 [mutant phenotype: PMID 32227389]
   occurs in: intervertebral disc [PMID 32227389]
   is causally upstream of or within apoptotic process [mutant phenotype: PMID 32227389]
8. activity of Ift80 [mutant phenotype: PMID 32227389]
   occurs in: intervertebral disc [PMID 32227389]
   is causally upstream of or within gene expression [mutant phenotype: PMID 32227389]
9. activity of Ift80 [mutant phenotype: PMID 32227389]
   occurs in: annulus fibrosus [PMID 32227389]
   is causally upstream of or within cell population proliferation [mutant phenotype: PMID 32227389]
10. activity of Ift80 [mutant phenotype: PMID 32227389]
   is causally upstream of or within growth plate cartilage development [mutant phenotype: PMID 32227389]
11. activity of Ift80 [mutant phenotype: PMID 32227389]
   is causally upstream of or within cartilage development [mutant phenotype: PMID 32227389]
12. activity of Ift80 [mutant phenotype: PMID 32227389]
   is causally upstream of or within ossification [mutant phenotype: PMID 32227389]
13. activity of Ift80 [mutant phenotype: PMID 32227389]
   is causally upstream of or within smoothened signaling pathway [mutant phenotype: PMID 32227389]

Gene products: Ift80